EC 2.7.1.66: undecaprenol kinase (BRENDA)
Reaction: ATP + undecaprenol = ADP + undecaprenyl phosphate
Class: Transferases > Transferring phosphorus-containing groups > Phosphotransferases with an alcohol group as acceptor
Synonyms: C55-isoprenoid alcohol kinase, C55-isoprenoid alcohol phosphokinase, C55-isoprenyl alcohol phosphokinase, isoprenoid alcohol kinase, isoprenoid alcohol phosphokinase, isoprenoid-alcohol kinase, kinase (phosphorylating), isoprenoid alcohol, kinase, isoprenoid alcohol (phosphorylating), polyisoprenol kinase, UDPK, undecaprenyl phosphokinase, Upk
KEGG pathways: Peptidoglycan biosynthesis
BRENDA pathways: isoprenoid biosynthesis

Protein:
- Staphylococcus aureus, Lactiplantibacillus plantarum, Klebsiella aerogenes, Mycolicibacterium smegmatis, Bacillus subtilis, Escherichia coli, Streptococcus mutans [Higashi 1970a, Higashi 1970b, Sandermann 1974, Kalin 1980, Poxton 1974, Sandermann 1972a, Sandermann 1971, Gennis 1976a, Gennis 1976b, Sandermann 1972b, Rose 2004, Van Horn 2012, Huang 2014, Huang 2017]
- ATCC 8014; Lactiplantibacillus plantarum [Kalin 1979]
- mutant strain Tn-1; Streptococcus mutans [Lis 2003]
- A0A0D1H2F6; Staphylococcus aureus [Kawakami 2018]
- A0A151G991; Lactiplantibacillus plantarum [Kawakami 2018]
- dgkA (P19638); Bacillus subtilis, Bacillus subtilis 168 [Kawakami 2018]
- dgkA (Q05888); Streptococcus mutans [Kawakami 2018]
- dgkA (Q05888) (bifunctional diacylglycerol kinase/undecaprenol kinase); Streptococcus mutans [Hartley 2008]

Natural substrates and products:
- product of the reaction is a substrate for the synthesis of lipid intermediates in peptidoglycan synthesis; Staphylococcus aureus [Higashi 1970a]
- the diacylglycerol kinase of Escherichia coli shows very low undecaprenol kinase, a true undecaprenol kinase is not found in Escherichia coli; Escherichia coli [Van Horn 2012]
- the enzyme predominantly affects growth of the cells under stress conditions; Streptococcus mutans [Lis 2003]
- the product of the reaction, C55-isoprenoid alcohol monophosphate functions in the biosynthesis of bacterial peptidoglycan and lipopolysaccharides; Staphylococcus aureus [Sandermann 1974]
- ATP + undecaprenol -> ADP + undecaprenyl phosphate; Bacillus subtilis, Escherichia coli, Streptococcus mutans, Lactiplantibacillus plantarum, Staphylococcus aureus, Bacillus subtilis 168 [Van Horn 2012, Huang 2014, Kawakami 2018, Huang 2017]
- ATP + undecaprenol -> ADP + undecaprenyl phosphate (enzyme is involved in biofilm and smegma formation. Absence of Upk influences colony morphology and bacitracin resistance); Mycolicibacterium smegmatis [Rose 2004]

Substrates and products:
- the enzyme is also a Mg-ADP-dependent undecaprenyl phosphate phosphatase catalyzing the hydrolysis of C55P to C55OH and a free inorganic phosphate; Streptococcus mutans [Huang 2017]
- ATP + (E,E,E)-geranylgeraniol -> ADP + (E,E,E)-geranylgeraniyl phosphate (28% of the activity with ATP); Lactiplantibacillus plantarum [Kalin 1980]
- ATP + (E,E,E)-geranylgeraniol -> ADP + (E,E,E)-geranylgeraniyl phosphate (5%, of the activity with ATP); Lactiplantibacillus plantarum [Kalin 1979]
- ATP + (Z,E,E)-geranylgeraniol -> ADP + (Z,E,E)-geranylgeraniyl phosphate (5% of the activity with undecaprenol); Lactiplantibacillus plantarum [Kalin 1979]
- ATP + C55-isoprenoid alcohol -> ADP + C55-isoprenoid alcohol monophosphate; Staphylococcus aureus [Sandermann 1974]
- ATP + decaprenol -> ADP + decaprenyl phosphate; Streptococcus mutans [Huang 2014]
- ATP + dolichol -> ADP + dolichyl phosphate; Streptococcus mutans [Huang 2014]
- ATP + dolichol -> ADP + dolichyl phosphate (13% of the activity with undecaprenol); Lactiplantibacillus plantarum [Kalin 1979]
- ATP + dolichol -> ADP + dolichyl phosphate (26% of the activity with undecaprenol); Lactiplantibacillus plantarum [Kalin 1980]
- ATP + dolichol -> ADP + dolichyl phosphate (55% turnover); Streptococcus mutans [Hartley 2008]
- ATP + eicosanol -> ADP + eicosanyl phosphate; Streptococcus mutans [Huang 2014]
- ATP + ficaprenol -> ADP + ficaprenyl phosphate; Staphylococcus aureus, Klebsiella aerogenes [Higashi 1970a, Sandermann 1974, Poxton 1974]
- ATP + heptaprenol -> ADP + heptaprenyl phosphate; Streptococcus mutans [Huang 2014]
- ATP + hexadecanol -> ADP + hexadecanyl phosphate; Streptococcus mutans [Huang 2014]
- ATP + octaprenol -> ADP + octaprenyl phosphate; Streptococcus mutans [Huang 2014]
- ATP + phytol -> ADP + phytyl phosphate; Streptococcus mutans [Huang 2014]
- ATP + solanesol -> ADP + solanesyl phosphate; Streptococcus mutans [Huang 2014]
- ATP + solanesol -> ADP + solanesyl phosphate (about 85% of the activity with undecaprenol); Lactiplantibacillus plantarum [Kalin 1979, Kalin 1980]
- ATP + solanesol -> ADP + solanesyl phosphate (no activity); Staphylococcus aureus [Higashi 1970a]
- ATP + solanesol -> ADP + solanesyl phosphate (poor substrate); Staphylococcus aureus [Sandermann 1974]
- ATP + undecanol -> ADP + undecanyl phosphate; Streptococcus mutans [Huang 2014]
- ATP + undecaprenol -> ADP + undecaprenyl monophosphate (56% turnover); Streptococcus mutans [Hartley 2008]
- ATP + undecaprenol -> ADP + undecaprenyl monophosphate (best substrate); Lactiplantibacillus plantarum [Kalin 1979, Kalin 1980]
- ATP + undecaprenol -> ADP + undecaprenyl phosphate; Mycolicibacterium smegmatis [Rose 2004]

Cofactors:
- ATP; Bacillus subtilis, Escherichia coli, Streptococcus mutans [Van Horn 2012]

Metals and ions:
- Co2+ (can partially replace Mg2+ in activation, 25% of the activation with Mg2+, optimal concentration is 10 mM); Lactiplantibacillus plantarum [Kalin 1979]
- Co2+ (no effect); Staphylococcus aureus [Higashi 1970a]
- Mg2+ (divalent cation required, Mg2+ most effective, optimal concentration: 0.01 M); Staphylococcus aureus [Higashi 1970a]
- Mg2+ (optimum concentration: 0.01 M); Staphylococcus aureus, Lactiplantibacillus plantarum [Higashi 1970a, Kalin 1979]
- Mg2+ (required); Bacillus subtilis, Escherichia coli, Streptococcus mutans [Van Horn 2012]
- Mg2+ (required, optimal activation at 10 mM); Lactiplantibacillus plantarum [Kalin 1979]
- Mn2+ (50% of the activation with Mg2+, optimal concentration is 2.5 mM); Lactiplantibacillus plantarum [Kalin 1979]
- Mn2+ (can partially replace Mg2+ in activation); Staphylococcus aureus, Lactiplantibacillus plantarum [Higashi 1970a, Kalin 1979]
- Mn2+ (one-fourth of the activity of Mg2+ at 0.001 M); Staphylococcus aureus [Higashi 1970a]
- NaCl (0.5 M, stimulates about 2-fold); Staphylococcus aureus [Sandermann 1974, Sandermann 1972b]
- NaF (1.25 mM stimulates); Lactiplantibacillus plantarum [Kalin 1979]

Activators (+):
- Detergents (overview: activation by detergents, only neutral detergents with short chain and unsaturated chain hydrophobes are successful activators at 25°C); Staphylococcus aureus [Gennis 1976b]
- ditetradecanoylphosphatidylcholine (good activator); Lactiplantibacillus plantarum [Kalin 1980]
- DMSO (required); Lactiplantibacillus plantarum [Kalin 1979]
- lysophosphatidylglycerol (good activator); Lactiplantibacillus plantarum [Kalin 1980]
- Phospholipid cofactor; Staphylococcus aureus [Sandermann 1972b]
- Phospholipid cofactor (absolute requirement for a phospholipid cofactor, mixture of phosphatidylglycerol and cardiolipin, either of which is effective alone in restoring the activity of the enzyme); Staphylococcus aureus [Higashi 1970b]
- Phospholipid cofactor (absolute requirement for phospholipid and for detergent); Staphylococcus aureus [Sandermann 1971]
- Phospholipid cofactor (lipid requirement of the enzyme is nonelectrostatic in nature); Staphylococcus aureus [Sandermann 1971]
- Phospholipid cofactor (overview: activation by commercial phospholipids and glycolipids, lipids providing a hydrated, loosely packed, highly fluid environment are often effective activators); Staphylococcus aureus [Gennis 1976a]
- Phospholipid cofactor (phospholipid cofactor required); Staphylococcus aureus [Sandermann 1974]
- Phospholipid cofactor (reactivation of apoprotein by synthetic lecithins); Staphylococcus aureus [Sandermann 1972a]
- Phospholipid cofactor (requirements for endogenous and exogenous phospholipids. Enzyme requires a fluid lipid surface for activity, lysophosphatidylglycerol and ditetradecanoylphosphatidylcholine are the best activators); Lactiplantibacillus plantarum [Kalin 1980]
- Triton X-100 (required); Lactiplantibacillus plantarum [Kalin 1979]

Inhibitors (-):
- 1-butanol; Staphylococcus aureus [Sandermann 1972b]
- guanidine hydrochloride; Staphylococcus aureus [Sandermann 1974]
- guanidine hydrochloride (strong inhibition above 100 mM); Staphylococcus aureus [Sandermann 1972b]
- K2HPO4 (above 10 mM); Lactiplantibacillus plantarum [Kalin 1979]
- KCl (above 10 mM); Lactiplantibacillus plantarum [Kalin 1979]
- Mg2+ (above 10 mM); Lactiplantibacillus plantarum [Kalin 1979]
- Mn2+ (complete inhibition at 0.01 M); Staphylococcus aureus [Higashi 1970a]
- Na2HPO4 (above 10 mM); Lactiplantibacillus plantarum [Kalin 1979]
- NaCl (above 0.5 M); Staphylococcus aureus [Sandermann 1974, Sandermann 1972b]
- NaCl (above 10 mM); Lactiplantibacillus plantarum [Kalin 1979]
- NaF (above 5 mM); Lactiplantibacillus plantarum [Kalin 1979]
- NH4Cl (above 10 mM); Lactiplantibacillus plantarum [Kalin 1979]
- Urea (8 M, 20% inhibition); Staphylococcus aureus [Sandermann 1972b]

KM:
- 0.0055 mM for dolichol; Lactiplantibacillus plantarum [Kalin 1980]
- 0.008 mM for undecaprenol; Lactiplantibacillus plantarum [Kalin 1980]
- 0.014 mM for dolichol (pH 8.0, 33°C); Lactiplantibacillus plantarum [Kalin 1979]
- 0.014 mM for undecaprenol (pH 8.0, 33°C); Lactiplantibacillus plantarum [Kalin 1979]
- 0.057 mM for ATP; Staphylococcus aureus [Sandermann 1974]
- 0.057 mM for ATP (pH 8.5, 25°C, reaction with C55-isoprenoid alcohols from Streptococcus faecalis or ficaprenol); Staphylococcus aureus [Sandermann 1972b]
- 0.118 mM for undecaprenol (at pH 8.0 and 37°C); Streptococcus mutans [Huang 2017]
- 0.218 mM for ATP (at pH 8.0 and 37°C); Streptococcus mutans [Huang 2017]
- 0.4 mM for ATP (pH 8.2, 37°C, reaction with ficaprenol); Staphylococcus aureus [Higashi 1970a]
- 0.5 mM for ficaprenol (pH 8.2, 37°C); Staphylococcus aureus [Higashi 1970a]
- 2 mM for ATP (pH 8.0, 33°C, reaction with undecaprenol); Lactiplantibacillus plantarum [Kalin 1979]

kcat:
- 3.4 s-1 for ATP (at pH 8.0 and 37°C); Streptococcus mutans [Huang 2017]
- 4 s-1 for undecaprenol (at pH 8.0 and 37°C); Streptococcus mutans [Huang 2017]

Specific activity:
- 0.54 µmol/min/mg; Staphylococcus aureus [Sandermann 1972b]
- 1.3 µmol/min/mg (with eicosanol as substrate, pH and temperature not specified in the publication); Streptococcus mutans [Huang 2014]
- 1.9 µmol/min/mg (with hexadecanol as substrate, pH and temperature not specified in the publication); Streptococcus mutans [Huang 2014]
- 2.1 µmol/min/mg (with undecanol as substrate, pH and temperature not specified in the publication); Streptococcus mutans [Huang 2014]
- 3.8 µmol/min/mg (with decaprenol as substrate, pH and temperature not specified in the publication); Streptococcus mutans [Huang 2014]
- 3.8 µmol/min/mg (with octaprenol as substrate, pH and temperature not specified in the publication); Streptococcus mutans [Huang 2014]
- 4.5 µmol/min/mg (with dolichol as substrate, pH and temperature not specified in the publication); Streptococcus mutans [Huang 2014]
- 4.9 µmol/min/mg (with solanesol as substrate, pH and temperature not specified in the publication); Streptococcus mutans [Huang 2014]
- 5.1 µmol/min/mg (with undecaprenol as substrate, pH and temperature not specified in the publication); Streptococcus mutans [Huang 2014]
- 5.6 µmol/min/mg (with phytol as substrate, pH and temperature not specified in the publication); Streptococcus mutans [Huang 2014]
- 8.8 µmol/min/mg (with heptaprenol as substrate, pH and temperature not specified in the publication); Streptococcus mutans [Huang 2014]

Function:
- evolution (prokaryotic diacylglycerol kinase and undecaprenol kinase are the lone members of the prokaryotic diacylglycerol kinase and undecaprenol kinase family of multispan membrane enzymes that are very small, lack relationships to any other family of proteins, including water soluble kinases, and that exhibit an unusual structure and active site architecture. The enzymes show complex structure, forming domain-swapped homotrimers in which each monomer subunit has three transmembrane segments. Members of this family are unrelated to the eukaryotic diacylglycerol kinases and their prokaryotic homologs, encoded by the dgkB gene); Streptococcus mutans [Van Horn 2012]
- metabolism (UDPK activity does not participate in the de novo biosynthetic pathway to undecaprenyl phosphate which does not include free undecaprenol as an intermediate); Streptococcus mutans [Van Horn 2012]
- physiological function (Gram-negative Escherichia coli does not contain high llevels of free undecaprenol, thus has no need for a undecaprenol kinase); Escherichia coli [Van Horn 2012]
- physiological function (UDPK is essential for sporulation of Bacillus subtilis); Bacillus subtilis [Van Horn 2012]
- physiological function (UDPK seems to play an analogous role in Gram-positive bacteria, where its importance is evident by the fact that UDPK is essential for biofilm formation by the oral pathogen Streptococcus mutans. Undecaprenol has an unusual function as covalent transmembrane carriers of hydrophilic molecules from the inner to the outer leaflet of the plasma membrane for use in biosynthesis of molecules located in the cell wall or periplasm. UDPK is an important enzyme in Streptococcus mutans required for growth at low pH, for biosynthesis of certain lantibiotics, and for biofilm formation.. It is also a virulence factor for the formation of smooth surface dental caries); Streptococcus mutans [Van Horn 2012]

Localisation:
- membrane; Staphylococcus aureus, Lactiplantibacillus plantarum, Klebsiella aerogenes [Sandermann 1974, Kalin 1980, Poxton 1974, Sandermann 1972a, Sandermann 1971, Sandermann 1972b]
- membrane (bound to); Lactiplantibacillus plantarum [Kalin 1979]
- membrane (exclusively found in the cell membrane fraction); Staphylococcus aureus [Higashi 1970a]
- plasma membrane (located in the plasma membrane with the active site facing the cytosol); Bacillus subtilis, Escherichia coli, Streptococcus mutans [Van Horn 2012]

Post-translational modification:
- lipoprotein; Staphylococcus aureus [Sandermann 1972b]
- lipoprotein (absolute requirement for a phospholipid cofactor, mixture of phosphatidylglycerol and cardiolipin, either of which is effective alone in restoring the activity of the enzyme); Staphylococcus aureus [Higashi 1970b]
- lipoprotein (absolute requirement for phospholipid and for detergent); Staphylococcus aureus [Sandermann 1971]
- lipoprotein (lipid requirement of the enzyme is nonelectrostatic in nature); Staphylococcus aureus [Sandermann 1971]
- lipoprotein (overview: activation by commercial phospholipids and glycolipids, lipids providing a hydrated, loosely packed, highly fluid environment are often effective activators); Staphylococcus aureus [Gennis 1976a]
- lipoprotein (phospholipid cofactor required); Staphylococcus aureus [Sandermann 1974]
- lipoprotein (reactivation of apoprotein by synthetic lecithins); Staphylococcus aureus [Sandermann 1972a]
- lipoprotein (requirements for endogenous and exogenous phospholipids. Enzyme requires a fluid lipid surface for activity, lysophosphatidylglycerol and ditetradecanoylphosphatidylcholine are the best activators); Lactiplantibacillus plantarum [Kalin 1980]

Variants:
- A109S (the mutant shows about 85% of wild type activity); Streptococcus mutans [Huang 2017]
- D106A (the activity of the mutant is less than 5% of the activity of wild type enzyme); Streptococcus mutans [Huang 2017]
- D7A (the mutant shows about 70% of wild type activity); Streptococcus mutans [Huang 2017]
- D90A (the activity of the mutant is less than 10% of the activity of wild type enzyme); Streptococcus mutans [Huang 2017]
- D94A (the mutant shows about 65% of wild type activity); Streptococcus mutans [Huang 2017]
- E38A (the mutant shows about 35% of wild type activity); Streptococcus mutans [Huang 2017]
- E79A (the mutant shows about 1% of wild type activity); Streptococcus mutans [Huang 2017]
- E86A (the mutant shows about 1% of wild type activity); Streptococcus mutans [Huang 2017]
- H44A (the mutant shows about 58% of wild type activity); Streptococcus mutans [Huang 2017]
- H44E (the mutant shows about 1% of wild type activity); Streptococcus mutans [Huang 2017]
- H96A (the mutant shows wild type activity); Streptococcus mutans [Huang 2017]
- K102A (the mutant shows about 80% of wild type activity); Streptococcus mutans [Huang 2017]
- K105A (the mutant shows about 20% of wild type activity); Streptococcus mutans [Huang 2017]
- N40A (the mutant shows about 75% of wild type activity); Streptococcus mutans [Huang 2017]
- N82A (the mutant shows about 1% of wild type activity); Streptococcus mutans [Huang 2017]
- N87A (the mutant shows about 85% of wild type activity); Streptococcus mutans [Huang 2017]
- R39A (the mutant shows about 85% of wild type activity); Streptococcus mutans [Huang 2017]
- S11A (the mutant shows about 95% of wild type activity); Streptococcus mutans [Huang 2017]
- S22A (the mutant shows about 105% of wild type activity); Streptococcus mutans [Huang 2017]
- S23A (the mutant shows wild type activity); Streptococcus mutans [Huang 2017]
- S83A (the mutant shows about 105% of wild type activity); Streptococcus mutans [Huang 2017]
- T19A (the mutant shows about 95% of wild type activity); Streptococcus mutans [Huang 2017]
- T21A (the mutant shows about 95% of wild type activity); Streptococcus mutans [Huang 2017]
- T29A (the mutant shows about 110% of wild type activity); Streptococcus mutans [Huang 2017]

Subunits:
- monomer (1 * 17000); Streptococcus mutans [Van Horn 2012]
- monomer (1 * 17000, SDS-PAGE); Staphylococcus aureus [Sandermann 1974, Sandermann 1971]

Molecular weight:
- 17000 Da (1 * 17000); Streptococcus mutans [Van Horn 2012]
- 17000 Da (1 * 17000, SDS-PAGE); Staphylococcus aureus [Sandermann 1971]
- 17000 Da (apoprotein, gel filtration); Staphylococcus aureus [Sandermann 1974, Sandermann 1972b]

pH optimum:
- 7.5-9; Lactiplantibacillus plantarum [Kalin 1979]
- 8.2; Staphylococcus aureus [Higashi 1970a]
- 8.5; Staphylococcus aureus [Sandermann 1974, Sandermann 1972b]

pH range:
- 7.2-8.8 (pH 7.2: about 80% of maximal activity, pH 8.8: about 70% of maximal activity); Staphylococcus aureus [Higashi 1970a]

Temperature optimum:
- 30-35 °C; Lactiplantibacillus plantarum [Kalin 1979]

Thermal stability:
- 100 °C (30 min, about 30% loss of activity); Staphylococcus aureus [Sandermann 1974, Sandermann 1972b]
- 100 °C (pH 8.2, aqueous suspension in Tris-HCl, presence of substrate, t1/2: 10 min); Staphylococcus aureus [Higashi 1970a]
- 100 °C (solution in 1-butanol, activation of nearly 50% after 20 min); Staphylococcus aureus [Higashi 1970a]

Stability:
- enzyme is quite stable to SDS, recovered from SDS gel slices after solubilization in 1% SDS, 1% 2-mercaptoethanol; Staphylococcus aureus [Sandermann 1972b]
- relatively unstable in suspension in water; Staphylococcus aureus [Higashi 1970a]
- remarkably stable towards SDS, 8 M urea and SH-reagents; Staphylococcus aureus [Sandermann 1974, Sandermann 1972b]

Organic solvents:
- 1-butanol (highly stable); Staphylococcus aureus [Higashi 1970a]

Cloning:
- expression in Escherichia coli; Streptococcus mutans [Hartley 2008]

Purification:
- native enzyme; Streptococcus mutans [Van Horn 2012]
- partial; Lactiplantibacillus plantarum, Klebsiella aerogenes [Kalin 1980, Poxton 1974]

Application:
- drug development (the enzyme is a possible anti-cariogenic drug target); Streptococcus mutans [Van Horn 2012]
- synthesis (one-pot reaction leading to undecaprenyl diphosphate disaccharide and starting from undecaprenol, ATP, and the UDP-sugars using the kinase, PglC and PglA); Streptococcus mutans [Hartley 2008]

Names used:
- DGKA; Bacillus subtilis, Streptococcus mutans, Lactiplantibacillus plantarum, Staphylococcus aureus [Kawakami 2018]
- UDPK; Bacillus subtilis, Escherichia coli, Streptococcus mutans [Van Horn 2012]
- undecaprenyl phosphokinase; Mycolicibacterium smegmatis [Rose 2004]
- UOH kinase; Bacillus subtilis, Streptococcus mutans, Lactiplantibacillus plantarum, Staphylococcus aureus [Kawakami 2018]
- Upk; Mycolicibacterium smegmatis [Rose 2004]

References:
[Higashi 1970a] Higashi, Y.; Siewert, G.; Strominger, J.L. Biosynthesis of the peptidoglycan of bacterial cell walls. XIX. Isoprenoid alcohol phosphokinase (1970), J. Biol. Chem., 245, 3683-3690.
[Higashi 1970b] Higashi, Y.; Strominger, J.L. Biosynthesis of the peptidoglycan of bacterial cell walls. XX. Identification of phosphatidylglycerol and cardiolipin as cofactors for isoprenoid alcohol phosphokinase (1970), J. Biol. Chem., 245, 3691-3696.
[Sandermann 1974] Sandermann, H.; Strominger, J.L. C55-isoprenoid alcohol phosphokinase: an enzyme soluble in organic solvents (1974), Methods Enzymol., 32, 439-446.
[Kalin 1979] Kalin, J.R.; Allen, C.M. Characterization of undecaprenol kinase from Lactobacillus plantarum (1979), Biochim. Biophys. Acta, 574, 112-122.
[Kalin 1980] Kalin, J.R.; Allen, C.M. Lipid activation of undecaprenol kinase from Lactobacillus plantarum (1980), Biochim. Biophys. Acta, 619, 76-89.
[Poxton 1974] Poxton, I.R.; Lomax, J.A.; Sutherland, I.W. Isoprenoid alcohol kinase--a third butanol-soluble enzyme in Klebsiella aerogenes membranes (1974), J. Gen. Microbiol., 84, 231-233.
[Sandermann 1972a] Sandermann, H. Reactivation of C55-isoprenoid alcohol phosphokinase apoprotein by synthetic lecithins (1972), FEBS Lett., 21, 254-258.
[Sandermann 1971] Sandermann, H.; Strominger, J.L. C 55 -isoprenoid alcohol phosphokinase: an extremely hydrophobic protein from the bacterial membrane (1971), Proc. Natl. Acad. Sci. USA, 68, 2441-2443.
[Gennis 1976a] Gennis, R.B.; Strominger, J.L. Activation of C55-isoprenoid alcohol phosphokinase from Staphylococcus aureus. I. Activation by phospholipids and fatty acids (1976), J. Biol. Chem., 251, 1264-1269.
[Gennis 1976b] Gennis, R.B.; Strominger, J.L. Activation of C55-isoprenoid alcohol phosphokinase from Staphylococcus aureus. III. Activation by detergents (1976), J. Biol. Chem., 251, 1277-1282.
[Sandermann 1972b] Sandermann, H.; Strominger, J.L. Purification and properties of C 55 -isoprenoid alcohol phosphokinase from Staphylococcus aureus (1972), J. Biol. Chem., 247, 5123-5131.
[Lis 2003] Lis, M.; Kuramitsu, H.K. The stress-responsive dgk gene from Streptococcus mutans encodes a putative undecaprenol kinase activity (2003), Infect. Immun., 71, 1938-1943.
[Rose 2004] Rose, L.; Kaufmann, S.H.; Daugelat, S. Involvement of Mycobacterium smegmatis undecaprenyl phosphokinase in biofilm and smegma formation (2004), Microbes Infect., 6, 965-971.
[Hartley 2008] Hartley, M.D.; Larkin, A.; Imperiali, B. Chemoenzymatic synthesis of polyprenyl phosphates (2008), Bioorg. Med. Chem., 16, 5149-5156.
[Van Horn 2012] Van Horn, W.D.; Sanders, C.R. Prokaryotic diacylglycerol kinase and undecaprenol kinase (2012), Annu. Rev. Biophys., 41, 81-101.
[Huang 2014] Huang, L.Y.; Huang, S.H.; Chang, Y.C.; Cheng, W.C.; Cheng, T.J.; Wong, C.H. Enzymatic synthesis of lipid II and analogues (2014), Angew. Chem. Int. Ed. Engl., 53, 8060-8065.
[Kawakami 2018] Kawakami, N.; Fujisaki, S. Undecaprenyl phosphate metabolism in Gram-negative and Gram-positive bacteria (2018), Biosci. Biotechnol. Biochem., 82, 940-946 .
[Huang 2017] Huang, L.Y.; Wang, S.C.; Cheng, T.R.; Wong, C.H. Undecaprenyl Phosphate Phosphatase Activity of Undecaprenol Kinase Regulates the Lipid Pool in Gram-Positive Bacteria (2017), Biochemistry, 56, 5417-5427 .